Cardiac mitochondrion model: Exchange and demand reactions
Organism: Homo sapiens
14 reactions.

Boundary reactions, mitochondrion, closed by default: Protoheme C34H30FeN4O4.
Boundary reactions, extracellular space, both ways: 12dgr_m(e); cys-L(e); glc-D(e); ps_m(e).
Boundary reactions, extracellular space, closed by default: Arachidonic acid; Cervonic acid, C22:6 n-3; glu-L(e); Octadecadienoate n C182 C18H31O2.
Boundary reactions, extracellular space, leaves the system: lac-L(e).
Boundary reactions, cytosol, both ways: CDPcholine C14H25N4O11P2; CMP C9H12N3O8P.
Boundary reactions, cytosol, leaves the system: mal-L(c); Succinate.